dTDP-4-amino-4-deoxy-3-methyl-beta-L-rhamnose (cpd46378) in ModelSEED biochemistry

formula C17H28N3O14P2, charge -1, mass 560.367; SMILES Cc1cn([C@H]2C[C@H](O)[C@@H](COP(=O)([O-])OP(=O)([O-])O[C@H]3O[C@@H](C)[C@H]([NH3+])[C@@](C)(O)[C@H]3O)O2)c(=O)[nH]c1=O; InChIKey CSDYZUIDALHZHU-DAHMHWGYSA-M

MetaCyc CPD-25723

Consumed in:
- S-Adenosyl-L-methionine + dTDP-4-amino-4-deoxy-3-methyl-beta-L-rhamnose <=> S-Adenosyl-homocysteine + H+ + dTDP-sibirosamine (rxn57051)
- 2-Oxoglutarate + dTDP-4-amino-4-deoxy-3-methyl-beta-L-rhamnose <=> L-Glutamate + dTDP-4-dehydro-3-methyl-beta-L-rhamnose (rxn60005)